spermidine biosynthesis I

Organism: Arabidopsis thaliana
Source: AraCyc 15.0

Identifier: BSUBPOLYAMSYN-PWY
Synonyms: arginine degradation to spermidine; spermidine biosynthesis
Pathway class: Spermidine Biosynthesis
Part of: L-methionine salvage cycle I (bacteria and plants); superpathway of polyamine biosynthesis
Linked pathways: putrescine -> putrescine biosynthesis II; spermidine -> spermine biosynthesis
Evidence: experimental
References: PMID 17097300, 12782327, 12435743, 12220656

Summary:
General Information:

The polyamines (the most common of which are putrescine, spermidine and spermine) are a group of positively charged organic polycations that are involved in many biological processes, including binding to nucleic acids, stabilizing membranes, and stimulating several enzymes. In plants, polyamines have been involved in senescence and morphogenesis [PMID 11537482]. Their specific molecular functions in vivo are however not yet fully understood. putrescine and spermidine are found in all life forms, and spermine is found mostly in eukaryotes.

spermidine is formed by the addition of a propylamine moiety to putrescine, catalyzed by an aminopropyltransferase termed spermidine synthase. The propylamine group is transferred from S-adenosyl 3-(methylthio)propylamine, which is produced by the action of the pyruvoyl-containing enzyme adenosylmethionine decarboxylase. The other product of the aminopropyltransferase reaction is S-methyl-5'-thioadenosine (MTA), which is recycled back to L-methionine.

Reaction steps:
1. S-adenosyl-L-methionine + H+ => CO2 + S-adenosyl 3-(methylthio)propylamine (EC 4.1.1.50; SAMDECARB-RXN)
   enzyme: adenosylmethionine decarboxylase, encoded by AT3G25570.1, AT5G18930.1, AT5G15950.1, AT3G17717.1; evidence: computational
   enzyme: adenosylmethionine decarboxylase, encoded by SAMDC (AT3G02470.1); Km S-adenosyl-L-methionine 23.1 µM; evidence: experimental, PMID 10578049
2. putrescine + S-adenosyl 3-(methylthio)propylamine => H+ + spermidine + S-methyl-5'-thioadenosine (EC 2.5.1.16; SPERMIDINESYN-RXN)
   enzyme: spermidine synthase, encoded by SPDS1 (AT1G23820.1), SPDS2 (AT1G70310.1), SPDS3 (AT5G53120.6); evidence: experimental, PMID 12220656
   enzyme: spermidine synthase, encoded by AT5G04610.1; evidence: computational

Genes (9): AT3G25570, BUD2, AT5G15950, AT3G17717, SAMDC, SPDS1, SPDS2, SPDS3, AT5G04610
